MNXR169943: reaction in the MetaNetX namespace

Reaction: UDP (MNXM1102128) + H(+) (MNXM1) + 17alpha-estradiol 17-O-(beta-D-glucuronate) (MNXM468429) = UDP-alpha-D-glucuronate (MNXM1104890) + 17alpha-estradiol (MNXM732972)
Mass and charge balanced.
Compounds:
- UDP (MNXM1102128; chebi:58223), C9H11N2O12P2, charge -3, SMILES O=C1C=CN([C@@H]2O[C@H](COP(=O)([O-])OP(=O)([O-])[O-])[C@@H](O)[C@H]2O)C(=O)N1
- H(+) (MNXM1; mnx:PROTON), H, charge 1, SMILES [H+]
- 17alpha-estradiol 17-O-(beta-D-glucuronate) (MNXM468429; chebi:136642), C24H31O8, charge -1, SMILES C[C@]12CC[C@@H]3C4=C(C=C(O)C=C4)CC[C@H]3[C@@H]1CC[C@H]2O[C@@H]1O[C@H](C(=O)[O-])[C@@H](O)[C@H](O)[C@H]1O
- UDP-alpha-D-glucuronate (MNXM1104890; chebi:58052), C15H19N2O18P2, charge -3, SMILES O=C1C=CN([C@@H]2O[C@H](COP(=O)([O-])OP(=O)([O-])O[C@H]3O[C@H](C(=O)[O-])[C@@H](O)[C@H](O)[C@H]3O)[C@@H](O)[C@H]2O)C(=O)N1
- 17alpha-estradiol (MNXM732972; chebi:17160), C18H24O2, charge 0, SMILES C[C@]12CC[C@@H]3C4=C(C=C(O)C=C4)CC[C@H]3[C@@H]1CC[C@H]2O

The same reaction in each source database:
- Rhea 52872: 17alpha-estradiol + UDP-alpha-D-glucuronate = 17alpha-estradiol 17-O-(beta-D-glucuronate) + UDP + H(+)
